S-Alkyl-L-Cysteines (cpd28130) in ModelSEED biochemistry

formula C3H6NO2RS, charge 0; SMILES *SC[C@H]([NH3+])C(=O)[O-]

MetaCyc S-Alkyl-L-Cysteines

Consumed in:
- H2O + S-Alkyl-L-Cysteines <=> NH3 + Pyruvate + Alkyl-Thiols (rxn27095, EC 4.4.1.6)
- S-Alkyl-L-Cysteines <=> Dehydroalanine + Alkyl-Thiols (rxn43807)